IolR regulon
Thermoanaerobacter italicus Ab9, RegPrecise 3

Biological process: Inositol utilization
Regulator family: LacI
Regulator locus tag: Thit_1753
Regulog: IolR - Thermoanaerobacterales
Regulator type: Transcription factor
Regulation mode: repressor
Size: 6 genes in 1 operons
Method: comparative genomics reconstruction; positions are relative to the first gene's start codon

Regulated operons:
Operon iolR-iolG2-iolG1-iolE-iolI-gyaR
  Site: TTATGTAATCTGTTACACAG at -29 (score 6)
  iolR (Thit_1753): Predicted inositol utilization transcriptional regulator IolR, LacI family
  iolG2 (Thit_1752): Myo-inositol 2-dehydrogenase 1 (EC 1.1.1.18)
  iolG1 (Thit_1751): Myo-inositol 2-dehydrogenase (EC 1.1.1.18)
  iolE (Thit_1750): Inosose dehydratase (EC 4.2.1.44)
  iolI (Thit_1749): Inosose isomerase (EC 5.3.99.-)
  gyaR (Thit_1748): Putative glyoxylate reductase (EC 1.1.1.26)
